A drug group

This drug group is Obicetrapib.
KEGG drug group DG03308

Members
  D12900  Obicetrapib (USAN/INN)
  D12901  Obicetrapib calcium (USAN)
